N-terminal N,N,N-trimethyl-L-seryl-L-prolyl-L-lysyl-[protein] (cpd42604) in ModelSEED biochemistry

Formed in:
- S-Adenosyl-L-methionine + N-terminal N,N-dimethyl-L-seryl-L-prolyl-L-lysyl-[protein] <=> S-Adenosyl-homocysteine + H+ + N-terminal N,N,N-trimethyl-L-seryl-L-prolyl-L-lysyl-[protein] (rxn53752)
- 3 S-Adenosyl-L-methionine + N-terminal L-seryl-L-prolyl-L-lysyl-[protein] <=> 3 S-Adenosyl-homocysteine + 3 H+ + N-terminal N,N,N-trimethyl-L-seryl-L-prolyl-L-lysyl-[protein] (rxn53753)